coiled-coil domain-containing protein 130
KEGG ortholog K13115
Symbol: CCDC130

[Genes in model organisms]
  Homo sapiens (human): YJU2B
  Mus musculus (house mouse): Yju2b
  Drosophila melanogaster (fruit fly): CG15084
  Caenorhabditis elegans (nematode): ZK1307.9
  Arabidopsis thaliana (thale cress): AT1G25682
  Rattus norvegicus (rat): Yju2b
  Oryza sativa japonica (Japanese rice): 4329178
